ModelSEED biochemistry: transport reactions without an EC number (part 30 of 32)

5116 reactions.

H2O [inside] + ATP [inside] + Coproporphyrin III [inside] => ADP [inside] + Phosphate [inside] + H+ [inside] + Coproporphyrin III [outside]
  66664, rxn56137; dG'0 -6.3 +/- 0.1 kcal/mol (eQuilibrator); Rhea 66664, 66665, 66666, 66667
H2O [inside] + ATP [inside] + CoproporphyrinogenIII [inside] => ADP [inside] + Phosphate [inside] + H+ [inside] + CoproporphyrinogenIII [outside]
  66680, rxn56141; dG'0 -6.3 +/- 0.1 kcal/mol (eQuilibrator); Rhea 66680, 66681, 66682, 66683
H2O [inside] + ATP [inside] + N-[(S)-lactoyl]-L-phenylalanine [inside] => ADP [inside] + Phosphate [inside] + H+ [inside] + N-[(S)-lactoyl]-L-phenylalanine [outside]
  66720, rxn56151; dG'0 -6.3 +/- 0.1 kcal/mol (eQuilibrator); Rhea 66720, 66721, 66722, 66723
H2O [inside] + ATP [inside] + NAAG [inside] => ADP [inside] + Phosphate [inside] + H+ [inside] + NAAG [outside]
  66728, rxn56153; dG'0 -6.3 +/- 0.1 kcal/mol (eQuilibrator); Rhea 66728, 66729, 66730, 66731
H2O [inside] + ATP [inside] + N-Acetylaspartylglutamylglutamate [inside] => ADP [inside] + Phosphate [inside] + H+ [inside] + N-Acetylaspartylglutamylglutamate [outside]
  66732, rxn56154; dG'0 -6.3 +/- 0.1 kcal/mol (eQuilibrator); Rhea 66732, 66733, 66734, 66735
H2O [inside] + ATP [inside] + beta-Citryl-L-glutamate [inside] => ADP [inside] + Phosphate [inside] + H+ [inside] + beta-Citryl-L-glutamate [outside]
  66736, rxn56155; dG'0 -6.3 +/- 0.1 kcal/mol (eQuilibrator); Rhea 66736, 66737, 66738, 66739
H2O [inside] + ATP [inside] + N-Acetyl-L-glutamate [inside] => ADP [inside] + Phosphate [inside] + H+ [inside] + N-Acetyl-L-glutamate [outside]
  66740, rxn56156; dG'0 -6.3 +/- 0.1 kcal/mol (eQuilibrator); Rhea 66740, 66741, 66742, 66743
H2O [inside] + ATP [inside] + N-Acetyl-L-aspartate [inside] => ADP [inside] + Phosphate [inside] + H+ [inside] + N-Acetyl-L-aspartate [outside]
  66744, rxn56157; dG'0 -6.3 +/- 0.1 kcal/mol (eQuilibrator); Rhea 66744, 66745, 66746, 66747
H2O [inside] + ATP [inside] + (2S)-2-[5-amino-1-(beta-D-ribosyl)imidazole-4-carboxamido]succinate [inside] => ADP [inside] + Phosphate [inside] + H+ [inside] + (2S)-2-[5-amino-1-(beta-D-ribosyl)imidazole-4-carboxamido]succinate [outside]
  66752, rxn56158; dG'0 -6.3 +/- 0.1 kcal/mol (eQuilibrator); Rhea 66752, 66753, 66754, 66755
H2O [inside] + ATP [inside] + Domoic acid [inside] => ADP [inside] + Phosphate [inside] + H+ [inside] + Domoic acid [outside]
  66756, rxn56159; dG'0 -6.3 +/- 0.1 kcal/mol (eQuilibrator); Rhea 66756, 66757, 66758, 66759
H2O [inside] + ATP [inside] + Kainic acid [inside] => ADP [inside] + Phosphate [inside] + H+ [inside] + Kainic acid [outside]
  66760, rxn56160; dG'0 -6.3 +/- 0.1 kcal/mol (eQuilibrator); Rhea 66760, 66761, 66762, 66763
H2O [inside] + ATP [inside] + Folate [inside] => ADP [inside] + Phosphate [inside] + H+ [inside] + Folate [outside]
  66764, rxn56161; dG'0 -6.3 +/- 0.1 kcal/mol (eQuilibrator); Rhea 66764, 66765, 66766, 66767
H2O [inside] + ATP [inside] + Coproporphyrin I [inside] => ADP [inside] + Phosphate [inside] + H+ [inside] + Coproporphyrin I [outside]
  66768, rxn56162; dG'0 -6.3 +/- 0.1 kcal/mol (eQuilibrator); Rhea 66768, 66769, 66770, 66771
H2O [inside] + ATP [inside] + Uroporphyrin I [inside] => ADP [inside] + Phosphate [inside] + H+ [inside] + Uroporphyrin I [outside]
  66772, rxn56163; dG'0 -6.3 +/- 0.1 kcal/mol (eQuilibrator); Rhea 66772, 66773, 66774, 66775
H2O [inside] + ATP [inside] + Uroporphyrin III [inside] => ADP [inside] + Phosphate [inside] + H+ [inside] + Uroporphyrin III [outside]
  66776, rxn56164; dG'0 -6.3 +/- 0.1 kcal/mol (eQuilibrator); Rhea 66776, 66777, 66778, 66779
O-[-2-acetamido-3-O-(D-1-carboxyethyl)-2-deoxy-beta-D-glucopyranosyl]-2-deoxy-D-glucose [outside] + N(pros)-phospho-L-histidyl-[protein] [inside] <=> 6-phospho-N-acetyl-beta-D-muramate-(1->4)-N-acetyl-D-glucosamine [inside] + L-histidyl-[protein] [inside]
  66784, rxn56166; Rhea 66784, 66785, 66786, 66787; not balanced as written (CPDFORMERROR)
2 Na+ [inside] + tetrahydroxoborate [inside] <=> 2 Na+ [outside] + tetrahydroxoborate [outside]
  66816, rxn56174; Rhea 66816, 66817, 66818, 66819
H2O [inside] + ATP [inside] + Mn2+ [inside] => ADP [inside] + Phosphate [inside] + Mn2+ [outside] + H+ [inside]
  66820, rxn56175; dG'0 -6.3 +/- 0.1 kcal/mol (eQuilibrator); MetaCyc RXN-20940; Rhea 66820, 66821, 66822, 66823
H2O [inside] + ATP [inside] + (glutathione)4[2Fe(III)-2S] cluster [inside] => ADP [inside] + Phosphate [inside] + H+ [inside] + (glutathione)4[2Fe(III)-2S] cluster [outside]
  67028, rxn56222; dG'0 -6.3 +/- 0.1 kcal/mol (eQuilibrator); Rhea 67028, 67029, 67030, 67031
H2O [inside] + ATP [inside] + Carboxylic acid [inside] => ADP [inside] + Phosphate [inside] + Carboxylic acid [outside] + H+ [inside]
  67080, rxn56234; dG'0 -6.3 +/- 0.1 kcal/mol (eQuilibrator); Rhea 67080, 67081, 67082, 67083, 67684, 67685
H2O [inside] + ATP [inside] + hexacosanoate [inside] => ADP [inside] + Phosphate [inside] + H+ [inside] + hexacosanoate [outside]
  67084, rxn56235; dG'0 -6.3 +/- 0.1 kcal/mol (eQuilibrator); Rhea 67084, 67085, 67086, 67087
H2O [inside] + ATP [inside] + tetracosanoate [inside] => ADP [inside] + Phosphate [inside] + H+ [inside] + tetracosanoate [outside]
  67088, rxn56236; dG'0 -6.3 +/- 0.1 kcal/mol (eQuilibrator); Rhea 67088, 67089, 67090, 67091
H2O [inside] + ATP [inside] + Docosanoate [inside] => ADP [inside] + Phosphate [inside] + H+ [inside] + Docosanoate [outside]
  67092, rxn56237; dG'0 -6.3 +/- 0.1 kcal/mol (eQuilibrator); Rhea 67092, 67093, 67094, 67095
H2O [inside] + ATP [inside] + N-all-trans-retinylidenephosphatidylethanolamine [outside] => ADP [inside] + Phosphate [inside] + H+ [inside] + N-all-trans-retinylidenephosphatidylethanolamine [inside]
  67188, rxn56259; dG'0 -6.3 +/- 0.1 kcal/mol (eQuilibrator); Rhea 67188, 67189, 67190, 67191
H2O [inside] + ATP [inside] + N-11-cis-retinylidenephosphatidylethanolamine [outside] => ADP [inside] + Phosphate [inside] + H+ [inside] + N-11-cis-retinylidenephosphatidylethanolamine [inside]
  67192, rxn56260; dG'0 -6.3 +/- 0.1 kcal/mol (eQuilibrator); Rhea 67192, 67193, 67194, 67195
6 H+ [inside] + 2 reduced [2Fe-2S]-[ferredoxin] [inside] + a plastoquinone [inside] <=> 4 H+ [outside] + 2 oxidized [2Fe-2S]-[ferredoxin] [inside] + a plastoquinol [inside]
  67632, rxn56362; Rhea 67632, 67633, 67634, 67635; not balanced as written (CPDFORMERROR)
H2O [inside] + ATP [inside] + pristanate [inside] => ADP [inside] + Phosphate [inside] + H+ [inside] + pristanate [outside]
  67688, rxn56374; dG'0 -6.3 +/- 0.1 kcal/mol (eQuilibrator); Rhea 67688, 67689, 67690, 67691
H2O [inside] + ATP [inside] + Hexadecanedioate [inside] => ADP [inside] + Phosphate [inside] + H+ [inside] + Hexadecanedioate [outside]
  67692, rxn56375; dG'0 -6.3 +/- 0.1 kcal/mol (eQuilibrator); Rhea 67692, 67693, 67694, 67695
H2O [inside] + ATP [inside] + Docosahexaenoic acid [inside] => ADP [inside] + Phosphate [inside] + H+ [inside] + Docosahexaenoic acid [outside]
  67704, rxn56377; dG'0 -6.3 +/- 0.1 kcal/mol (eQuilibrator); Rhea 67704, 67705, 67706, 67707
H2O [inside] + ATP [inside] + Eicosapentaenoic acid [inside] => ADP [inside] + Phosphate [inside] + H+ [inside] + Eicosapentaenoic acid [outside]
  67708, rxn56378; dG'0 -6.3 +/- 0.1 kcal/mol (eQuilibrator); Rhea 67708, 67709, 67710, 67711
CMP [outside] + CMP-N-acetylneuraminate [inside] <=> CMP [inside] + CMP-N-acetylneuraminate [outside]
  67724, rxn56380; Rhea 67724, 67725, 67726, 67727
1-Phosphatidyl-1D-myo-inositol 3-phosphate [inside] <=> 1-Phosphatidyl-1D-myo-inositol 3-phosphate [outside]
  67920, rxn56425; Rhea 67920, 67921, 67922, 67923
H2O [inside] + ATP [inside] + Desmosterol [inside] => ADP [inside] + Phosphate [inside] + H+ [inside] + Desmosterol [outside]
  67932, rxn56428; dG'0 -6.3 +/- 0.1 kcal/mol (eQuilibrator); Rhea 67932, 67933, 67934, 67935
L-Cysteine [inside] + Na+ [inside] <=> L-Cysteine [outside] + Na+ [outside]
  68232, rxn56491; Rhea 68232, 68233, 68234, 68235
L-Methionine [inside] + Na+ [inside] <=> L-Methionine [outside] + Na+ [outside]
  68240, rxn56492; Rhea 68240, 68241, 68242, 68243
L-Phenylalanine [inside] + Na+ [inside] <=> L-Phenylalanine [outside] + Na+ [outside]
  68244, rxn56493; Rhea 68244, 68245, 68246, 68247
L-Tyrosine [inside] + Na+ [inside] <=> L-Tyrosine [outside] + Na+ [outside]
  68248, rxn56494; Rhea 68248, 68249, 68250, 68251
L-Tryptophan [inside] + Na+ [inside] <=> L-Tryptophan [outside] + Na+ [outside]
  68252, rxn56495; Rhea 68252, 68253, 68254, 68255
L-Cystine [inside] + Na+ [inside] <=> L-Cystine [outside] + Na+ [outside]
  68256, rxn56496; Rhea 68256, 68257, 68258, 68259
D-Serine [inside] + Na+ [inside] <=> D-Serine [outside] + Na+ [outside]
  68260, rxn56497; Rhea 68260, 68261, 68262, 68263
H2O [inside] + ATP [inside] + XAN [outside] => ADP [inside] + Phosphate [inside] + H+ [inside] + XAN [inside]
  68576, rxn56554; dG'0 -6.3 +/- 0.1 kcal/mol (eQuilibrator); Rhea 68576, 68577, 68578, 68579
H2O [inside] + ATP [inside] + L-Kynurenine [outside] => ADP [inside] + Phosphate [inside] + H+ [inside] + L-Kynurenine [inside]
  68580, rxn56555; dG'0 -6.3 +/- 0.1 kcal/mol (eQuilibrator); Rhea 68580, 68581, 68582, 68583
H2O [inside] + ATP [inside] + Tetrahydrofolate [outside] => ADP [inside] + Phosphate [inside] + H+ [inside] + Tetrahydrofolate [inside]
  68592, rxn56557; dG'0 -6.3 +/- 0.1 kcal/mol (eQuilibrator); Rhea 68592, 68593, 68594, 68595
NAD [inside] + 3 H+ [inside] + 2 reduced [2Fe-2S]-[ferredoxin] [inside] <=> NADH [inside] + 2 H+ [outside] + 2 oxidized [2Fe-2S]-[ferredoxin] [inside]
  68632, rxn56565; Rhea 68632, 68633, 68634, 68635; not balanced as written (CPDFORMERROR)
L-Ascorbate [outside] + 2 Na+ [outside] <=> L-Ascorbate [inside] + 2 Na+ [inside]
  69883, rxn56807; Rhea 69883, 69884, 69885, 69886
Thymidine [outside] + 2 Na+ [outside] <=> Thymidine [inside] + 2 Na+ [inside]
  69899, rxn56808; Rhea 69899, 69900, 69901, 69902
Cytidine [outside] + 2 Na+ [outside] <=> Cytidine [inside] + 2 Na+ [inside]
  69903, rxn56809; Rhea 69903, 69904, 69905, 69906
Uridine [outside] + 2 Na+ [outside] <=> Uridine [inside] + 2 Na+ [inside]
  69907, rxn56810; Rhea 69907, 69908, 69909, 69910
Adenosine [outside] + 2 Na+ [outside] <=> Adenosine [inside] + 2 Na+ [inside]
  69911, rxn56811; Rhea 69911, 69912, 69913, 69914
Guanosine [outside] + 2 Na+ [outside] <=> Guanosine [inside] + 2 Na+ [inside]
  69915, rxn56812; Rhea 69915, 69916, 69917, 69918
Inosine [outside] + 2 Na+ [outside] <=> Inosine [inside] + 2 Na+ [inside]
  69919, rxn56813; Rhea 69919, 69920, 69921, 69922
Adenosine [outside] + Na+ [outside] <=> Adenosine [inside] + Na+ [inside]
  69927, rxn56815; Rhea 69927, 69928, 69929, 69930
Inosine [outside] + Na+ [outside] <=> Inosine [inside] + Na+ [inside]
  69931, rxn56816; Rhea 69931, 69932, 69933, 69934
Guanosine [outside] + Na+ [outside] <=> Guanosine [inside] + Na+ [inside]
  69935, rxn56817; Rhea 69935, 69936, 69937, 69938
Ca2+ [inside] + 3 Na+ [outside] <=> Ca2+ [outside] + 3 Na+ [inside]
  69955, rxn56822; Rhea 69955, 69956, 69957, 69958
Ca2+ [outside] + K+ [outside] + 4 Na+ [inside] <=> Ca2+ [inside] + K+ [inside] + 4 Na+ [outside]
  69967, rxn56825; Rhea 69967, 69968, 69969, 69970
Na+ [inside] + 4-hydroxy-L-proline [inside] <=> Na+ [outside] + 4-hydroxy-L-proline [outside]
  70023, rxn56836; Rhea 70023, 70024, 70025, 70026
H+ [inside] + Methotrexate [inside] <=> H+ [outside] + Methotrexate [outside]
  70163, rxn56870; Rhea 70163, 70164, 70165, 70166
H+ [inside] + 5-Methyltetrahydrofolate [inside] <=> H+ [outside] + 5-Methyltetrahydrofolate [outside]
  70167, rxn56871; Rhea 70167, 70168, 70169, 70170
H+ [inside] + pemetrexed [inside] <=> H+ [outside] + pemetrexed [outside]
  70171, rxn56872; Rhea 70171, 70172, 70173, 70174
sphinga-4E,14Z-dienine-1-phosphate [inside] <=> sphinga-4E,14Z-dienine-1-phosphate [outside]
  70207, rxn56878; Rhea 70207, 70208, 70209, 70210
D-Glucose [outside] + 2 Na+ [outside] <=> D-Glucose [inside] + 2 Na+ [inside]
  70495, rxn56933; Rhea 70495, 70496, 70497, 70498
Galactose [outside] + 2 Na+ [outside] <=> Galactose [inside] + 2 Na+ [inside]
  70499, rxn56934; Rhea 70499, 70500, 70501, 70502
D-Glucose [outside] + Na+ [outside] <=> D-Glucose [inside] + Na+ [inside]
  70571, rxn56949; Rhea 70571, 70572, 70573, 70574
H+ [outside] + D-Proline [outside] <=> H+ [inside] + D-Proline [inside]
  70643, rxn56966; Rhea 70643, 70644, 70645, 70646
H+ [inside] + Sarcosine [inside] <=> H+ [outside] + Sarcosine [outside]
  70655, rxn56968; Rhea 70655, 70656, 70657, 70658
H+ [inside] + Dimethylglycine [inside] <=> H+ [outside] + Dimethylglycine [outside]
  70659, rxn56969; Rhea 70659, 70660, 70661, 70662
H+ [inside] + 4-hydroxy-L-proline [inside] <=> H+ [outside] + 4-hydroxy-L-proline [outside]
  70663, rxn56970; Rhea 70663, 70664, 70665, 70666
Cl- [outside] + GABA [outside] + 2 Na+ [outside] <=> Cl- [inside] + GABA [inside] + 2 Na+ [inside]
  70687, rxn56975; Rhea 70687, 70688, 70689, 70690
Glycine [outside] + Cl- [outside] + 2 Na+ [outside] <=> Glycine [inside] + Cl- [inside] + 2 Na+ [inside]
  70691, rxn56976; Rhea 70691, 70692, 70693, 70694
Glycine [outside] + Cl- [outside] + 3 Na+ [outside] <=> Glycine [inside] + Cl- [inside] + 3 Na+ [inside]
  70695, rxn56977; Rhea 70695, 70696, 70697, 70698
L-Glutamate [outside] + H+ [outside] + K+ [inside] + 3 Na+ [outside] <=> L-Glutamate [inside] + H+ [inside] + K+ [outside] + 3 Na+ [inside]
  70699, rxn56978; Rhea 70699, 70700, 70701, 70702
Sitosterol [outside] <=> Sitosterol [inside]
  70723, rxn56980; Rhea 70723, 70724, 70725, 70726
Cl- [outside] + GABA [outside] + 3 Na+ [outside] <=> Cl- [inside] + GABA [inside] + 3 Na+ [inside]
  70731, rxn56981; Rhea 70731, 70732, 70733, 70734
Cl- [outside] + BET [outside] + 2 Na+ [outside] <=> Cl- [inside] + BET [inside] + 2 Na+ [inside]
  70735, rxn56982; Rhea 70735, 70736, 70737, 70738
L-Glutamate [outside] + L-Aspartate [inside] + H+ [outside] <=> L-Glutamate [inside] + L-Aspartate [outside] + H+ [inside]
  70783, rxn56994; Rhea 70783, 70784, 70785, 70786
Ornithine [outside] + H+ [inside] + Citrulline [inside] <=> Ornithine [inside] + H+ [outside] + Citrulline [outside]
  70787, rxn56995; Rhea 70787, 70788, 70789, 70790
L-Lysine [inside] + Ornithine [outside] <=> L-Lysine [outside] + Ornithine [inside]
  70799, rxn56996; Rhea 70799, 70800, 70801, 70802
Ornithine [outside] + H+ [inside] + L-Histidine [inside] <=> Ornithine [inside] + H+ [outside] + L-Histidine [outside]
  70815, rxn56997; Rhea 70815, 70816, 70817, 70818
Ornithine [outside] + Homoarginine [inside] <=> Ornithine [inside] + Homoarginine [outside]
  70819, rxn56998; Rhea 70819, 70820, 70821, 70822
L-Lysine [outside] + L-Arginine [inside] <=> L-Lysine [inside] + L-Arginine [outside]
  70827, rxn56999; Rhea 70827, 70828, 70829, 70830
L-Arginine [inside] + L-Leucine [outside] + Na+ [outside] <=> L-Arginine [outside] + L-Leucine [inside] + Na+ [inside]
  70831, rxn57000; Rhea 70831, 70832, 70833, 70834
L-Arginine [inside] + L-Glutamine [outside] + Na+ [outside] <=> L-Arginine [outside] + L-Glutamine [inside] + Na+ [inside]
  70835, rxn57001; Rhea 70835, 70836, 70837, 70838
L-Arginine [inside] + L-Histidine [outside] + Na+ [outside] <=> L-Arginine [outside] + L-Histidine [inside] + Na+ [inside]
  70839, rxn57002; Rhea 70839, 70840, 70841, 70842
L-Arginine [inside] + L-Methionine [outside] + Na+ [outside] <=> L-Arginine [outside] + L-Methionine [inside] + Na+ [inside]
  70843, rxn57003; Rhea 70843, 70844, 70845, 70846
L-Arginine [inside] + L-Cysteine [outside] + Na+ [outside] <=> L-Arginine [outside] + L-Cysteine [inside] + Na+ [inside]
  70847, rxn57004; Rhea 70847, 70848, 70849, 70850
a [reduced DsbD protein] [inside] + an [oxidized DsbG protein] [outside] <=> a [reduced DsbG protein] [outside] + an [oxidized DsbD protein] [inside]
  unnamed reaction, rxn57337; MetaCyc DSBD-RXN
CPD-17931 [inside] + a murein lipoprotein [outside] <=> D-Alanine [inside] + peptidoglycan tripeptide-Lpp crosslink [inside]
  unnamed reaction, rxn57338; MetaCyc RXN0-5401
a reduced thioredoxin 1 [inside] + an [oxidized DsbC protein] [outside] <=> an oxidized thioredoxin 1 [inside] + a [reduced DsbC protein] [outside]
  unnamed reaction, rxn57340; MetaCyc RXN-20017
an oxidized thioredoxin 1 [inside] + a [reduced DsbD protein] [outside] <=> a reduced thioredoxin 1 [inside] + an [oxidized DsbD protein] [outside]
  unnamed reaction, rxn57341; MetaCyc RXN0-7311
a [reduced DsbD protein] [inside] + an [oxidized DsbC protein] [outside] <=> a [reduced DsbC protein] [outside] + an [oxidized DsbD protein] [inside]
  unnamed reaction, rxn57342; MetaCyc DSBDC-RXN
a CcmG protein with reduced cysteine residues [outside] + an [oxidized DsbD protein] [inside] <=> a CcmG protein with an internal disulfide bridge [outside] + a [reduced DsbD protein] [inside]
  unnamed reaction, rxn57343; MetaCyc RXN-21410
a [disulfide-bond carrier protein] with reduced L-cysteine residues [outside] + an [oxidized DsbB protein] [inside] <=> a [disulfide-bond carrier protein] carrying a disulfide bond [outside] + a [reduced DsbB protein] [inside]
  unnamed reaction, rxn57344; MetaCyc RXN-20160
Ox-Thioredoxin [inside] + a [reduced DsbD protein] [outside] <=> Red-Thioredoxin [inside] + an [oxidized DsbD protein] [outside]
  unnamed reaction, rxn57347; MetaCyc RXN-20161
Protein-Dithiols [outside] + an [oxidized DsbD protein] [inside] <=> Protein-Disulfides [outside] + a [reduced DsbD protein] [inside]
  unnamed reaction, rxn57348; MetaCyc RXN-20057
a [reduced DsbA protein] [outside] + an [oxidized DsbB protein] [inside] <=> a [reduced DsbB protein] [inside] + an [oxidized DsbA protein] [outside]
  unnamed reaction, rxn57349; MetaCyc RXN-20000
H+ [inside] + D-Tagatose [outside] + PTSH-PHOSPHORYLATED [inside] <=> Protein-Histidines [inside] + alpha-D-tagatopyranose 1-phosphate [inside]
  unnamed reaction, rxn57449; MetaCyc TRANS-RXN-416
2 H+ [outside] + Plastoquinol-9 [inside] + 2 an oxidized cytochrome c6 [inside] <=> 4 H+ [inside] + Plastoquinone A [inside] + 2 a reduced cytochrome c6 [inside]
  unnamed reaction, rxn57466; MetaCyc RXN1YI0-20
2 Cytochromes-C-Oxidized [outside] + Menaquinols [inside] <=> 2 H+ [outside] + 2 Cytochromes-C-Reduced [outside] + Menaquinones [inside]
  unnamed reaction, rxn57574; MetaCyc RXN-14107, RXN-18604
2 Cytochromes-C-Oxidized [outside] + Ubiquinols [inside] <=> 2 H+ [outside] + 2 Cytochromes-C-Reduced [outside] + Ubiquinones [inside]
  unnamed reaction, rxn57588; MetaCyc 1.10.2.2-RXN, RXN-18584
6 H+ [outside] + Plastoquinone A [inside] + 2 Reduced-ferredoxins [outside] <=> 4 H+ [inside] + Plastoquinol-9 [inside] + 2 Oxidized-ferredoxins [outside]
  unnamed reaction, rxn57667; MetaCyc RXN-22408
ETF-Reduced [inside] + Ubiquinones [outside] <=> ETF-Oxidized [inside] + Ubiquinols [outside]
  unnamed reaction, rxn57681; MetaCyc RXN66-550
O2 [outside] + 8 H+ [outside] + 4 Plastocyanin-Reduced [inside] <=> 2 H2O [outside] + 4 H+ [inside] + 4 Oxidized-Plastocyanins [inside]
  unnamed reaction, rxn57746; MetaCyc RXN1YI0-22
4 H+ [outside] + Arsenate [outside] + 2 Cytochromes-C-Reduced [inside] <=> H2O [outside] + H+ [inside] + Arsenite [outside] + 2 Cytochromes-C-Oxidized [inside]
  unnamed reaction, rxn57891; MetaCyc RXN-22432
4 H+ [outside] + Arsenate [outside] + 2 Reduced-Azurins [inside] <=> H2O [outside] + H+ [inside] + Arsenite [outside] + 2 Oxidized-Azurins [inside]
  unnamed reaction, rxn57925; MetaCyc 1.20.98.1-RXN; not balanced as written (CI:-2)
O2 [inside] + 8 H+ [inside] + 4 a reduced cytochrome c6 [inside] <=> 2 H2O [inside] + 4 H+ [outside] + 4 an oxidized cytochrome c6 [inside]
  unnamed reaction, rxn57977; MetaCyc RXN-21237
O2 [inside] + 2 Ubiquinols [outside] <=> 2 H2O [inside] + 2 Ubiquinones [outside]
  unnamed reaction, rxn58014; MetaCyc RXN-6883
O2 [outside] + 4 H+ [outside] + 2 Plastoquinol-9 [inside] => 2 H2O [outside] + 4 H+ [inside] + 2 Plastoquinone A [inside]
  unnamed reaction, rxn58025; MetaCyc RXN1YI0-23
O2 [inside] + 4 H+ [inside] + 2 Plastoquinol-9 [inside] => 2 H2O [inside] + 4 H+ [outside] + 2 Plastoquinone A [inside]
  unnamed reaction, rxn58081; MetaCyc RXN1YI0-15
Ubiquinols [inside] + 2 an oxidized cytochrome cm552 [outside] <=> 2 H+ [inside] + Ubiquinones [inside] + 2 a reduced cytochrome cm552 [outside]
  unnamed reaction, rxn58194; MetaCyc RXN-21454; not balanced as written (CPDFORMERROR)
H2O [inside] + ATP [inside] + a type I secretion system substrate [inside] => ADP [inside] + Phosphate [inside] + H+ [inside] + a type I secretion system substrate [outside]
  unnamed reaction, rxn58263; dG'0 -6.3 +/- 0.1 kcal/mol (eQuilibrator); MetaCyc TRANS-RXN2G6Z-72
H2O [inside] + ATP [inside] + D-Galactose [outside] => ADP [inside] + Phosphate [inside] + H+ [inside] + D-Galactose [inside]
  D-galactose ABC transporter, rxn58265; dG'0 -6.3 +/- 0.1 kcal/mol (eQuilibrator); MetaCyc TRANS-RXN-334
H2O [inside] + ATP [inside] + an antigen peptide [inside] => ADP [inside] + Phosphate [inside] + H+ [inside] + an antigen peptide [outside]
  unnamed reaction, rxn58267; dG'0 -6.3 +/- 0.1 kcal/mol (eQuilibrator); MetaCyc 3.6.3.43-RXN
H2O [inside] + ATP [inside] + RIBOSE [outside] => ADP [inside] + Phosphate [inside] + H+ [inside] + RIBOSE [inside]
  ribose ABC transporter, rxn58269; dG'0 -6.3 +/- 0.1 kcal/mol (eQuilibrator); MetaCyc TRANS-RXN-332
NADH [inside] + H+ [inside] + MK-9 [outside] <=> NAD [inside] + MKH2-9 [outside]
  unnamed reaction, rxn58364; MetaCyc RXN-21546
H2O [inside] + ATP [inside] + a cyclic beta-1,2-glucan [inside] => ADP [inside] + Phosphate [inside] + H+ [inside] + a cyclic beta-1,2-glucan [outside]
  unnamed reaction, rxn58366; dG'0 -6.3 +/- 0.1 kcal/mol (eQuilibrator); MetaCyc TRANS-RXN2B4Q-127
sulfoquinovose [outside] <=> sulfoquinovose [inside]
  unnamed reaction, rxn58367; MetaCyc TRANS-RXN0-580
O2 [inside] + 8 H+ [inside] + 2 MKH2-9 [inside] => 2 H2O [inside] + 8 H+ [outside] + 2 MK-9 [inside]
  unnamed reaction, rxn58377; MetaCyc RXN185E-8
H+ [outside] + Xenobiotic [inside] <=> H+ [inside] + Xenobiotic [outside]
  xenobiotic:proton antiport, rxn58378; MetaCyc TRANS-RXN-484
Choline [inside] + ETR-Quinones [outside] <=> Betaine aldehyde [inside] + ETR-Quinols [outside]
  unnamed reaction, rxn58381; MetaCyc RXN0-7230
a lyso-cardiolipin [outside] <=> a lyso-cardiolipin [inside]
  unnamed reaction, rxn58386; MetaCyc TRANS-RXN-387
H2O [inside] + ATP [inside] + 1-(6-sulfo-alpha-D-quinovosyl)glycerol [outside] => ADP [inside] + Phosphate [inside] + H+ [inside] + 1-(6-sulfo-alpha-D-quinovosyl)glycerol [inside]
  unnamed reaction, rxn58387; dG'0 -6.3 +/- 0.1 kcal/mol (eQuilibrator); MetaCyc RXN-22978
an ion [inside] <=> an ion [outside]
  unnamed reaction, rxn58391; MetaCyc TRANS-RXN0-601
NADH [outside] + H+ [outside] + Plastoquinone A [inside] <=> NAD [outside] + Plastoquinol-9 [inside]
  unnamed reaction, rxn58393; MetaCyc RXN1YI0-16
H+ [inside] + PTSH-PHOSPHORYLATED [inside] + N6-(D-glucosyl)-L-lysine [outside] <=> Protein-Histidines [inside] + N6-(6-phospho-D-glucosyl)-L-lysine [inside]
  unnamed reaction, rxn58396; MetaCyc RXN1QP9-72
Fumarate [inside] + MKH2-9 [outside] => Succinate [inside] + MK-9 [outside]
  unnamed reaction, rxn58398; MetaCyc RXN-21393
H+ [inside] + Xylitol [outside] + PTSH-PHOSPHORYLATED [inside] <=> Xylitol 5-phosphate [inside] + Protein-Histidines [inside]
  unnamed reaction, rxn58400; MetaCyc RXN-23376
H+ [inside] + Ursin [outside] + PTSH-PHOSPHORYLATED [inside] <=> Arbutin-6P [inside] + Protein-Histidines [inside]
  unnamed reaction, rxn58406; MetaCyc TRANS-RXN-1531
S-Dihydroorotate [inside] + ETR-Quinones [outside] <=> Orotate [inside] + ETR-Quinols [outside]
  unnamed reaction, rxn58413; MetaCyc DIHYDROOROTATE-DEHYDROGENASE-RXN
Zn2+ [outside] + Fe+2 [outside] <=> Zn2+ [inside] + Fe+2 [inside]
  unnamed reaction, rxn58416; MetaCyc TRANS-RXN-499
chitotriose [outside] <=> chitotriose [inside]
  unnamed reaction, rxn58418; MetaCyc TRANS-RXN-481
H+ [outside] + L-galactose [outside] <=> H+ [inside] + L-galactose [inside]
  L-galactose:proton symport, rxn58420; MetaCyc RXN0-7222
MANNOSE [outside] <=> MANNOSE [inside]
  unnamed reaction, rxn58422; MetaCyc RXN3O-9899
Phosphinate [inside] <=> Phosphinate [outside]
  unnamed reaction, rxn58425; MetaCyc TRANS-RXN-381
a drug [inside] <=> a drug [outside]
  unnamed reaction, rxn58428; MetaCyc TRANS-RXN0-596
silicic acid [outside] <=> silicic acid [inside]
  unnamed reaction, rxn58436; MetaCyc RXN-22350
Glycerol-3-phosphate [inside] + Ubiquinone-6 [outside] => Glycerone-phosphate [inside] + Ubiquinol-6 [outside]
  sn-glycerol 3-phosphate:ubiquinone oxidoreductase, rxn58440; MetaCyc RXN0-5258-Yea
hydrophilic solute < 900 Da [outside] <=> hydrophilic solute < 900 Da [inside]
  unnamed reaction, rxn58451; MetaCyc RXN0-2542
H2O [inside] + ATP [inside] + Cysteine, S-methyl- [outside] => ADP [inside] + Phosphate [inside] + H+ [inside] + Cysteine, S-methyl- [inside]
  unnamed reaction, rxn58453; dG'0 -6.3 +/- 0.1 kcal/mol (eQuilibrator); MetaCyc TRANS-RXN-456
Aldehydes [inside] <=> Aldehydes [outside]
  unnamed reaction, rxn58455; MetaCyc RXN0-7247
H2O [inside] + ATP [inside] + 6-sulfo-alpha-D-quinovose [outside] => ADP [inside] + Phosphate [inside] + H+ [inside] + 6-sulfo-alpha-D-quinovose [inside]
  unnamed reaction, rxn58460; dG'0 -6.3 +/- 0.1 kcal/mol (eQuilibrator); MetaCyc RXN-22972
H2O [outside] + ETR-Quinones [inside] + Protein-L-methionine [outside] <=> ETR-Quinols [inside] + Protein-L-methionine-R-S-oxides [outside]
  unnamed reaction, rxn58461; MetaCyc RXN-17663
4 H2O [inside] + ATP [inside] + H+ [inside] + an arsenite-[ArsD arsenite metallochaperone] complex [inside] <=> ADP [inside] + Phosphate [inside] + Arsenite [outside] + an [ArsD arsenite metallochaperone] [inside]
  unnamed reaction, rxn58466; MetaCyc RXN-22366
H+ [outside] + silicic acid [inside] <=> H+ [inside] + silicic acid [outside]
  unnamed reaction, rxn58467; MetaCyc RXN-22347
H2O [inside] + ATP [inside] + arsenic triglutathione [inside] => ADP [inside] + Phosphate [inside] + H+ [inside] + arsenic triglutathione [outside]
  unnamed reaction, rxn58469; dG'0 -6.3 +/- 0.1 kcal/mol (eQuilibrator); MetaCyc RXN-22320
H2O [outside] + Methyl sulfide [outside] + Menaquinones [inside] <=> DMSO [outside] + Menaquinols [inside]
  unnamed reaction, rxn58471; MetaCyc DIMESULFREDUCT-RXN
H+ [outside] + Glucarate [outside] <=> H+ [inside] + Glucarate [inside]
  D-glucarate:proton symport, rxn58472; MetaCyc TRANS-RXN0-204
Na+ [outside] + MANNOSE [outside] <=> Na+ [inside] + MANNOSE [inside]
  D-mannose:Na+ symport, rxn58477; MetaCyc TRANS-RXN-493
hydrophilic solute or ion < 600 Da [outside] <=> hydrophilic solute or ion < 600 Da [inside]
  unnamed reaction, rxn58478; MetaCyc RXN0-2481
2 O2 [outside] + Ubiquinols [inside] <=> 2 H+ [inside] + 2 O2- [outside] + Ubiquinones [inside]
  unnamed reaction, rxn58480; MetaCyc RXN-20148
All-Amines [inside] <=> All-Amines [outside]
  unnamed reaction, rxn58483; MetaCyc RXN0-7244
Glycosides [inside] <=> Glycosides [outside]
  unnamed reaction, rxn58485; MetaCyc RXN0-7210
H2O [inside] + ATP [inside] + a cobamide [outside] => ADP [inside] + Phosphate [inside] + H+ [inside] + a cobamide [inside]
  unnamed reaction, rxn58490; dG'0 -6.3 +/- 0.1 kcal/mol (eQuilibrator); MetaCyc TRANS-RXN2G6Z-78
Bases [inside] <=> Bases [outside]
  unnamed reaction, rxn58492; MetaCyc TRANS-RXN0-611
2 H+ [inside] + Fumarate [inside] + MKH2-9 [inside] => Succinate [inside] + 2 H+ [outside] + MK-9 [inside]
  unnamed reaction, rxn58495; MetaCyc RXN-21414
H+ [inside] + Ribitol [outside] + PTSH-PHOSPHORYLATED [inside] <=> Ribitol 5-phosphate [inside] + Protein-Histidines [inside]
  unnamed reaction, rxn58496; MetaCyc RXN-23383
K+ [outside] + Na+ [outside] <=> K+ [inside] + Na+ [inside]
  sodium:potassium antiport, rxn58497; MetaCyc TRANS-RXN-188
H2O [inside] + ATP [inside] + an oligomycin [inside] => ADP [inside] + Phosphate [inside] + H+ [inside] + an oligomycin [outside]
  unnamed reaction, rxn58499; dG'0 -6.3 +/- 0.1 kcal/mol (eQuilibrator); MetaCyc RXN-20868
2 H+ [outside] + D-Galactonate [outside] <=> 2 H+ [inside] + D-Galactonate [inside]
  galactonate:proton symport, rxn58500; MetaCyc TRANS-RXN-16
Pyrogallol [inside] + Gallate [outside] <=> Pyrogallol [outside] + Gallate [inside]
  gallate:pyrogallol antiport, rxn58506; MetaCyc TRANS-RXN-489
NAD [outside] + ADP [inside] + Phosphate [inside] <=> NAD [inside] + ADP [outside] + Phosphate [outside]
  ADP:NAD exchange, rxn58507; MetaCyc TRANS-RXN-471
Medium-chain-fatty-acids [inside] <=> Medium-chain-fatty-acids [outside]
  unnamed reaction, rxn58510; MetaCyc RXN0-7241
Monocarboxylates [inside] <=> Monocarboxylates [outside]
  unnamed reaction, rxn58512; MetaCyc RXN0-7207
a short-chain fatty alcohol [inside] <=> a short-chain fatty alcohol [outside]
  unnamed reaction, rxn58516; MetaCyc TRANS-RXN0-607
H2O [inside] + ATP [inside] + Sphingomyelins [inside] => ADP [inside] + Phosphate [inside] + H+ [inside] + Sphingomyelins [outside]
  unnamed reaction, rxn58517; dG'0 -6.3 +/- 0.1 kcal/mol (eQuilibrator); MetaCyc RXN-22395
Methylarsonite [outside] <=> Methylarsonite [inside]
  unnamed reaction, rxn58520; MetaCyc RXN-22378, RXN-22386
(4-aminophenyl)arsonous acid [inside] <=> (4-aminophenyl)arsonous acid [outside]
  unnamed reaction, rxn58521; MetaCyc RXN-22357
H2O [inside] + ATP [inside] + arsenic-phytochelatin 3 [inside] => ADP [inside] + Phosphate [inside] + H+ [inside] + arsenic-phytochelatin 3 [outside]
  unnamed reaction, rxn58524; dG'0 -6.3 +/- 0.1 kcal/mol (eQuilibrator); MetaCyc RXN-22341
H+ [inside] + D-Fructose [outside] + PTSH-PHOSPHORYLATED [inside] <=> Protein-Histidines [inside] + CPD-15709 [inside]
  unnamed reaction, rxn58533; MetaCyc TRANS-RXN-485
H2O [inside] + D-Alanine [inside] + ETR-Quinones [outside] <=> NH3 [inside] + Pyruvate [inside] + ETR-Quinols [outside]
  D-alanine dehydrogenase, rxn58535; MetaCyc DALADEHYDROG-RXN
Betaine aldehyde hydrate [inside] + ETR-Quinones [outside] <=> H+ [inside] + BET [inside] + ETR-Quinols [outside]
  unnamed reaction, rxn58537; MetaCyc RXN0-7231
H+ [outside] + 3-methyl-3-sulfanylhexan-1-ol-[Cys-Gly] conjugate [outside] <=> H+ [inside] + 3-methyl-3-sulfanylhexan-1-ol-[Cys-Gly] conjugate [inside]
  unnamed reaction, rxn58538; MetaCyc RXN-22550
Succinate [inside] + Ubiquinones [outside] <=> Fumarate [inside] + Ubiquinols [outside]
  unnamed reaction, rxn58539; MetaCyc SUCCINATE-DEHYDROGENASE-UBIQUINONE-RXN
a disaccharide [inside] <=> a disaccharide [outside]
  unnamed reaction, rxn58542; MetaCyc RXN0-7203
H+ [outside] + 2,7-Anhydro-alpha-N-acetylneuraminic acid [outside] <=> H+ [inside] + 2,7-Anhydro-alpha-N-acetylneuraminic acid [inside]
  2,7-anhydro-N-acetylneuraminate:H+ symport, rxn58543; MetaCyc TRANS-RXN-415
Glycerol-3-phosphate [inside] + ETR-Quinones [outside] <=> Glycerone-phosphate [inside] + ETR-Quinols [outside]
  unnamed reaction, rxn58546; MetaCyc RXN-15745
H+ [outside] + Norfloxacin [inside] <=> H+ [inside] + Norfloxacin [outside]
  norfloxacin:proton antiport, rxn58549; MetaCyc TRANS-RXN2317-82
S-Dihydroorotate [inside] + Ubiquinones [outside] <=> Orotate [inside] + Ubiquinols [outside]
  dihydroorotate dehydrogenase, rxn58551; MetaCyc RXN0-6491
H2O [inside] + ATP [inside] + Cyanate [outside] => ADP [inside] + Phosphate [inside] + H+ [inside] + Cyanate [inside]
  unnamed reaction, rxn58552; dG'0 -6.3 +/- 0.1 kcal/mol (eQuilibrator); MetaCyc RXN1YI0-9
H2O [inside] + CO [inside] + MK-9 [outside] <=> CO2 [inside] + H+ [inside] + MKH2-9 [outside]
  unnamed reaction, rxn58554; MetaCyc RXN-21452
H2O [inside] + ATP [inside] + L-1-PHOSPHATIDYL-ETHANOLAMINE [inside] => ADP [inside] + Phosphate [inside] + H+ [inside] + L-1-PHOSPHATIDYL-ETHANOLAMINE [outside]
  unnamed reaction, rxn58555; dG'0 -6.3 +/- 0.1 kcal/mol (eQuilibrator); MetaCyc RXN-22392
H+ [inside] + Nitrate [outside] + Ubiquinols [inside] <=> H2O [outside] + Nitrite [outside] + Ubiquinones [inside]
  unnamed reaction, rxn58556; MetaCyc RXN0-6369
D-Lactate [inside] + ETR-Quinones [outside] <=> Pyruvate [inside] + ETR-Quinols [outside]
  unnamed reaction, rxn58561; MetaCyc RXN-20917
2 H+ [inside] + Fumarate [inside] + Menaquinols [inside] <=> Succinate [inside] + 2 H+ [outside] + Menaquinones [inside]
  unnamed reaction, rxn58562; MetaCyc RXN-21394
H+ [inside] + D-Lyxitol [outside] + PTSH-PHOSPHORYLATED [inside] <=> D-Arabinitol 1-phosphate [inside] + Protein-Histidines [inside]
  unnamed reaction, rxn58563; MetaCyc RXN-23377
Carnitine [inside] + O-Long-Chain-Acyl-L-Carnitines [outside] <=> Carnitine [outside] + O-Long-Chain-Acyl-L-Carnitines [inside]
  Transport of L-carnitine and O-acyl-L-carnitine, rxn58565; MetaCyc TRANS-RXN-177
Succinate [outside] + Na+ [outside] <=> Succinate [inside] + Na+ [inside]
  succinate:Na+ symport, rxn58572; MetaCyc TRANS-RXN-500
Succinate [inside] + ETR-Quinones [outside] <=> Fumarate [inside] + ETR-Quinols [outside]
  unnamed reaction, rxn58573; MetaCyc RXN-14971
L-Malate [outside] + L-Lactate [inside] <=> L-Malate [inside] + L-Lactate [outside]
  malate:lactate antiport, rxn58574; dG'0 0.0 +/- 1.1 kcal/mol (Group contribution); MetaCyc TRANS-RXN-482
NADPH [inside] + H+ [inside] + ETR-Quinones [outside] <=> NADP [inside] + ETR-Quinols [outside]
  unnamed reaction, rxn58576; MetaCyc RXN0-271
H+ [outside] + a fluoroquinolone [inside] <=> H+ [inside] + a fluoroquinolone [outside]
  unnamed reaction, rxn58577; MetaCyc TRANS-RXN-461